decanedioyl-CoA + A = (2E)-decenedioyl-CoA + AH2
Rhea reaction RHEA:40307

Left side:
- decanedioyl-CoA [decanedioyl-CoA(5−)]: CHEBI:76316; formula C31H47N7O19P3S, charge -5; SMILES CC(C)(COP(=O)([O-])OP(=O)([O-])OC[C@H]1O[C@@H](n2cnc3c(N)ncnc32)[C@H](O)[C@@H]1OP(=O)([O-])[O-])[C@@H](O)C(=O)NCCC(=O)NCCSC(=O)CCCCCCCCC(=O)[O-]
- A [hydrogen acceptor]: CHEBI:13193; formula R, charge 0; SMILES *
Right side:
- (2E)-decenedioyl-CoA [trans-2-decenedioyl-CoA(5−)]: CHEBI:76347; formula C31H45N7O19P3S, charge -5; SMILES CC(C)(COP(=O)([O-])OP(=O)([O-])OC[C@H]1O[C@@H](n2cnc3c(N)ncnc32)[C@H](O)[C@@H]1OP(=O)([O-])[O-])[C@@H](O)C(=O)NCCC(=O)NCCSC(=O)/C=C/CCCCCCC(=O)[O-]
- AH2 [hydrogen donor]: CHEBI:17499; formula H2R, charge 0; SMILES [H]*[H]
Reaction SMILES (left to right): CC(C)(COP(=O)([O-])OP(=O)([O-])OC[C@H]1O[C@@H](N2C=NC3=C2N=CN=C3N)[C@H](O)[C@@H]1OP(=O)([O-])[O-])[C@@H](O)C(=O)NCCC(=O)NCCSC(=O)CCCCCCCCC(=O)[O-].*>>CC(C)(COP(=O)([O-])OP(=O)([O-])OC[C@H]1O[C@@H](N2C=NC3=C2N=CN=C3N)[C@H](O)[C@@H]1OP(=O)([O-])[O-])[C@@H](O)C(=O)NCCC(=O)NCCSC(=O)/C=C/CCCCCCC(=O)[O-].[H]*[H]
Status: approved, chemically balanced.

Literature: PMID:3707982
